UNC5A: pathway-derived functional interactions
Reactome functional interaction network. Organism: Homo sapiens.

UNC5A acts on [activation] RAC1, RHOA.
UNC5A is acted on by [catalysis] CASP3.
UNC5A is functionally linked, without direction, to [same complex, shared input] DCC, MAGED1, NTN1, NTN4.